Type: chemical
Organism: Homo sapiens

Targets:
1. [this chemical] down-regulates the activity of CSNK2A2 by chemical inhibition. PMID 22115617

Regulator: [4,5,6,7-Tetrabromo-2-(Dimethylamino)-1h-Benzimidazol-1-Yl]acetic Acid
Identifier: CID:46943415